col8a1a (ZFIN:ZDB-GENE-070912-274)
GO-CAM causal activity model. Organism: Danio rerio.

Annotated activities:
- col8a1a acts causally upstream of or within notochord development [mutant phenotype: PMID 9007234]
- col8a1a acts causally upstream of or within notochord formation [mutant phenotype: PMID 19035365]
- col8a1a acts causally upstream of or within notochord morphogenesis [mutant phenotype: PMID 24333517]
- col8a1a acts causally upstream of or within head development [mutant phenotype: PMID 9007234]